Cadmium Chloride (part 32 of 32)
Mus musculus, Comparative Toxicogenomics Database, MeSH D019256

- Cadmium Chloride results in increased protein oxidation, in Liver (PMID 25502771)
- Cadmium Chloride results in increased protein oxidation, in Kidney (PMID 25502771)
- Cadmium Chloride results in increased protein oxidation, in Liver, Hepatocytes (PMID 29486218)
- Cadmium Chloride results in increased protein oxidation, in Brain (PMID 18548748)
- Curcumin inhibits the reaction [Cadmium Chloride results in increased protein oxidation], in Plasma (PMID 24662163)
- Taurine inhibits the reaction [Cadmium Chloride results in increased protein oxidation], in Brain (PMID 18548748)
- tetrahydrocurcumin inhibits the reaction [Cadmium Chloride results in increased protein oxidation], in Plasma (PMID 25502771)
- tetrahydrocurcumin inhibits the reaction [Cadmium Chloride results in increased protein oxidation], in Heart (PMID 25502771)
- tetrahydrocurcumin inhibits the reaction [Cadmium Chloride results in increased protein oxidation], in Liver (PMID 25502771)
- tetrahydrocurcumin inhibits the reaction [Cadmium Chloride results in increased protein oxidation], in Kidney (PMID 25502771)
- Cadmium Chloride results in decreased protein succinylation, in Testis (PMID 29653258)
- Acetylcysteine inhibits the reaction [[Cadmium Chloride results in increased abundance of Cadmium] which results in increased reactive oxygen species biosynthetic process], in Leydig Cells, Cell Line (PMID 30796935)
- Ascorbic Acid inhibits the reaction [Cadmium Chloride results in increased reactive oxygen species biosynthetic process], in Brain (PMID 18548748)
- Ascorbic Acid inhibits the reaction [Cadmium Chloride results in increased reactive oxygen species biosynthetic process] (PMID 29158198)
- [Cadmium Chloride results in increased abundance of Cadmium] which results in increased reactive oxygen species biosynthetic process, in Leydig Cells, Cell Line (PMID 30796935)
- Cadmium Chloride results in increased reactive oxygen species biosynthetic process, in Ovary (PMID 26663770)
- Cadmium Chloride results in increased reactive oxygen species biosynthetic process, in Brain (PMID 18548748)
- Cadmium Chloride results in increased reactive oxygen species biosynthetic process (PMID 29158198)
- Cadmium Chloride results in increased reactive oxygen species biosynthetic process, in Lung (PMID 35844137)
- Melatonin inhibits the reaction [Cadmium Chloride results in increased reactive oxygen species biosynthetic process] (PMID 29158198)
- Melatonin inhibits the reaction [Cadmium Chloride results in increased reactive oxygen species biosynthetic process], in Lung (PMID 35844137)
- Plant Extracts inhibits the reaction [Cadmium Chloride results in increased reactive oxygen species biosynthetic process], in Ovary (PMID 26663770)
- Taurine inhibits the reaction [Cadmium Chloride results in increased reactive oxygen species biosynthetic process], in Brain (PMID 18548748)
- 1,2-bis(2-aminophenoxy)ethane N,N,N',N'-tetraacetic acid acetoxymethyl ester inhibits the reaction [[Cadmium Chloride affects reactive oxygen species metabolic process] which results in increased abundance of Reactive Oxygen Species], in Testis, Cell Line, Transformed (PMID 36731763)
- Acetylcysteine inhibits the reaction [Cadmium Chloride results in increased reactive oxygen species metabolic process], in Brain (PMID 24299490)
- Acetylcysteine inhibits the reaction [[Cadmium Chloride results in increased reactive oxygen species metabolic process] which results in increased abundance of Reactive Oxygen Species], in Leydig Cells, Cell Line, Transformed, Intracellular Space (PMID 36750343)
- Cadmium Chloride affects reactive oxygen species metabolic process, in Testis, Cell Line, Transformed (PMID 36731763)
- [Cadmium Chloride affects reactive oxygen species metabolic process] which results in increased abundance of Reactive Oxygen Species, in Testis, Cell Line, Transformed (PMID 36731763)
- [Cadmium Chloride results in increased abundance of Cadmium] which affects reactive oxygen species metabolic process, in Lung, Macrophages, Mitochondria (PMID 32917723)
- [[Cadmium Chloride results in increased abundance of Cadmium] which affects reactive oxygen species metabolic process] which results in increased abundance of Hydrogen Peroxide, in Lung, Macrophages, Mitochondria (PMID 32917723)
- [Cadmium Chloride results in increased abundance of Cadmium] which results in increased reactive oxygen species metabolic process, in Neurons, Cell Line, Tumor, Mitochondria (PMID 36336035)
- [Cadmium Chloride results in increased abundance of Cadmium] which results in increased reactive oxygen species metabolic process, in Hippocampus, Neurons, Cells, Cultured, Mitochondria (PMID 36336035)
- [Cadmium Chloride results in increased abundance of Cadmium] which results in increased reactive oxygen species metabolic process, in Myoblasts, Cell Line, Transformed (PMID 31048218)
- [[Cadmium Chloride results in increased abundance of Cadmium] which results in increased reactive oxygen species metabolic process] which results in increased abundance of Reactive Oxygen Species, in Neurons, Cell Line, Tumor, Mitochondria (PMID 36336035)
- [[Cadmium Chloride results in increased abundance of Cadmium] which results in increased reactive oxygen species metabolic process] which results in increased abundance of Reactive Oxygen Species, in Hippocampus, Neurons, Cells, Cultured, Mitochondria (PMID 36336035)
- [[Cadmium Chloride results in increased abundance of Cadmium] which results in increased reactive oxygen species metabolic process] which results in increased abundance of Reactive Oxygen Species, in Myoblasts, Cell Line, Transformed (PMID 31048218)
- Cadmium Chloride results in increased reactive oxygen species metabolic process, in Lung, Epithelial Cells, Cells, Cultured (PMID 23948867)
- Cadmium Chloride results in increased reactive oxygen species metabolic process, in Brain (PMID 24299490)
- Cadmium Chloride results in increased reactive oxygen species metabolic process, in Lung, Epithelial Cells, Cell Line, Transformed (PMID 39587603)
- Cadmium Chloride results in increased reactive oxygen species metabolic process, in Leydig Cells, Cell Line, Transformed (PMID 36750343)
- [Cadmium Chloride results in increased reactive oxygen species metabolic process] which results in increased abundance of Reactive Oxygen Species, in Lung, Epithelial Cells, Cell Line, Transformed (PMID 39587603)
- [Cadmium Chloride results in increased reactive oxygen species metabolic process] which results in increased abundance of Reactive Oxygen Species, in Lung, Epithelial Cells, Cell Line, Transformed, Mitochondria (PMID 39587603)
- [Cadmium Chloride results in increased reactive oxygen species metabolic process] which results in increased abundance of Reactive Oxygen Species, in Leydig Cells, Cell Line, Transformed, Intracellular Space (PMID 36750343)
- propargylglycine promotes the reaction [[[Cadmium Chloride results in increased abundance of Cadmium] which results in increased reactive oxygen species metabolic process] which results in increased abundance of Reactive Oxygen Species], in Myoblasts, Cell Line, Transformed (PMID 31048218)
- Sirolimus inhibits the reaction [Cadmium Chloride results in increased reactive oxygen species metabolic process], in Brain (PMID 24299490)
- sodium bisulfide inhibits the reaction [[[Cadmium Chloride results in increased abundance of Cadmium] which results in increased reactive oxygen species metabolic process] which results in increased abundance of Reactive Oxygen Species], in Myoblasts, Cell Line, Transformed (PMID 31048218)
- Cadmium Chloride affects regulation of acetylcholine metabolic process, in Liver (PMID 38241915)
- [Cadmium Chloride results in increased abundance of Cadmium] which affects regulation of cell proliferation involved in embryonic placenta development, in Embryo, Mammalian, Placenta (PMID 29373603)
- [Cadmium Chloride results in increased abundance of Cadmium] which affects regulation of coenzyme A biosynthetic process, in Lung (PMID 30529385)
- [Cadmium Chloride results in increased abundance of Cadmium] which results in increased regulation of coenzyme A biosynthetic process, in Lung (PMID 30529385)
- Cadmium Chloride affects regulation of endoplasmic reticulum stress-induced eIF2 alpha phosphorylation, in Liver (PMID 30375035)
- Cadmium Chloride affects regulation of glucose-6-phosphatase activity, in Kidney Tubules, Proximal (PMID 26235813)
- Cadmium Chloride affects regulation of histone H3-K27 methylation, in Embryonic Stem Cells (PMID 26562325)
- Cadmium Chloride affects regulation of lipid metabolic process, in Liver (PMID 39418721)
- Cadmium Chloride affects regulation of lipid metabolic process, in Pancreas, Islets of Langerhans, Cell Line, Transformed (PMID 35172228)
- [Cadmium Chloride results in increased abundance of Cadmium] which affects regulation of lipid metabolic process, in Groin, Adipose Tissue, White (PMID 38382403)
- [Cadmium Chloride results in increased abundance of Cadmium] which affects regulation of lipid metabolic process, in Lung (PMID 30529385)
- Cadmium Chloride affects regulation of lysosomal membrane permeability, in Neurons, Cell Line, Tumor (PMID 30030080)
- [Cadmium Chloride affects regulation of lysosomal membrane permeability] which affects the localization of CTSB protein, in Neurons, Cell Line, Tumor (PMID 30030080)
- TFE3 protein inhibits the reaction [Cadmium Chloride affects regulation of lysosomal membrane permeability], in Neurons, Cell Line, Tumor (PMID 30030080)
- TFE3 protein inhibits the reaction [[Cadmium Chloride affects regulation of lysosomal membrane permeability] which affects the localization of CTSB protein], in Neurons, Cell Line, Tumor (PMID 30030080)
- 1,2-bis(2-aminophenoxy)ethane N,N,N',N'-tetraacetic acid acetoxymethyl ester inhibits the reaction [[Cadmium Chloride results in increased abundance of Cadmium] which affects regulation of mitochondrial membrane potential], in Cerebral Cortex, Neurons, Cells, Cultured, Mitochondria (PMID 33617915)
- Cadmium Chloride affects regulation of mitochondrial membrane potential, in Neurons, Cell Line, Tumor (PMID 30030080)
- Cadmium Chloride affects regulation of mitochondrial membrane potential, in Lung, Epithelial Cells, Cell Line, Transformed, Mitochondria (PMID 39587603)
- [Cadmium Chloride results in increased abundance of Cadmium] which affects regulation of mitochondrial membrane potential, in Cerebral Cortex, Neurons, Cells, Cultured, Mitochondria (PMID 33617915)
- [Cadmium Chloride results in increased abundance of Cadmium] which affects regulation of mitochondrial membrane potential, in Insulin-Secreting Cells, Cells, Cultured, Mitochondria (PMID 33038468)
- [Cadmium Chloride results in increased abundance of Cadmium] which affects regulation of mitochondrial membrane potential, in Liver, Cell Line, Mitochondria (PMID 34952138)
- [Cadmium Chloride results in increased abundance of Cadmium] which affects regulation of mitochondrial membrane potential, in Neurons, Cell Line, Tumor, Mitochondria (PMID 36336035)
- [Cadmium Chloride results in increased abundance of Cadmium] which affects regulation of mitochondrial membrane potential, in Hippocampus, Neurons, Cells, Cultured, Mitochondria (PMID 36336035)
- MDL 201053 inhibits the reaction [Cadmium Chloride affects regulation of mitochondrial membrane potential], in Neurons, Cell Line, Tumor (PMID 30030080)
- TFE3 protein inhibits the reaction [Cadmium Chloride affects regulation of mitochondrial membrane potential], in Neurons, Cell Line, Tumor (PMID 30030080)
- Cadmium Chloride affects regulation of nucleoside metabolic process, in Pancreas, Islets of Langerhans, Cell Line, Transformed (PMID 35172228)
- Cadmium Chloride affects regulation of nucleotide metabolic process, in Pancreas, Islets of Langerhans, Cell Line, Transformed (PMID 35172228)
- Cadmium Chloride affects regulation of ovulation, in Ovary (PMID 1238902)
- Cadmium Chloride affects regulation of peroxisome proliferator activated receptor signaling pathway, in Liver (PMID 37482320)
- [HTT gene mutant form results in increased susceptibility to Cadmium Chloride] which affects regulation of superoxide dismutase activity, in Corpus Striatum, Neurons, Cell Line (PMID 30399392)
- Cadmium Chloride results in decreased regulation of unsaturated fatty acid biosynthetic process, in Liver (PMID 37482320)
- 1,2-bis(2-aminophenoxy)ethane N,N,N',N'-tetraacetic acid acetoxymethyl ester inhibits the reaction [[Cadmium Chloride results in increased release of cytochrome c from mitochondria] which affects the localization of CYCS protein], in Testis, Cell Line, Transformed (PMID 36731763)
- Cadmium Chloride results in increased release of cytochrome c from mitochondria, in Neurons, Cell Line, Tumor (PMID 30030080)
- Cadmium Chloride results in increased release of cytochrome c from mitochondria, in Testis, Cell Line, Transformed (PMID 36731763)
- [Cadmium Chloride results in increased release of cytochrome c from mitochondria] which affects the localization of CYCS protein, in Testis, Cell Line, Transformed (PMID 36731763)
- [ABCG2 gene mutant form results in increased susceptibility to [Cadmium Chloride results in increased abundance of Cadmium]] which results in increased response to cadmium ion, in Embryo, Mammalian (PMID 37941438)
- Cadmium Chloride affects response to cadmium ion, in Duodenum (PMID 23503628)
- Cadmium Chloride affects response to cadmium ion, in Ileum (PMID 23503628)
- Cadmium Chloride affects response to cadmium ion, in Colon (PMID 23503628)
- [Cadmium Chloride co-treated with methylmercuric chloride] results in decreased response to glucose, in Blood (PMID 30629257)
- [Cadmium Chloride results in increased abundance of Cadmium] which affects response to glucose, in Blood (PMID 33259630)
- [Cadmium Chloride results in increased abundance of Cadmium] which affects response to insulin, in Blood (PMID 33259630)
- Cadmium Chloride affects response to oxidative stress, in Duodenum (PMID 23503628)
- Cadmium Chloride affects response to oxidative stress, in Ileum (PMID 23503628)
- Cadmium Chloride affects response to oxidative stress, in Colon (PMID 23503628)
- Cadmium Chloride results in increased response to oxidative stress, in Kidney (PMID 21620867)
- Telmisartan inhibits the reaction [Cadmium Chloride results in increased response to oxidative stress], in Kidney (PMID 21620867)
- Cadmium Chloride affects response to stress, in Peritoneum, Macrophages, Cells, Cultured (PMID 8499460)
- Acetylcysteine inhibits the reaction [Cadmium Chloride results in increased reticulophagy], in Brain, Neurons (PMID 24299490)
- Cadmium Chloride results in increased reticulophagy, in Brain, Neurons (PMID 24299490)
- Cadmium Chloride results in increased sequestering of metal ion, in Placenta (PMID 27984135)
- Cadmium Chloride results in increased sequestering of metal ion, in Kidney (PMID 27984135)
- Cadmium Chloride results in increased sequestering of metal ion, in Liver (PMID 27984135)
- [Cadmium Chloride results in increased sequestering of metal ion] which results in increased uptake of Cadmium, in Placenta (PMID 27984135)
- [Cadmium Chloride results in increased sequestering of metal ion] which results in increased uptake of Cadmium, in Kidney (PMID 27984135)
- [Cadmium Chloride results in increased sequestering of metal ion] which results in increased uptake of Cadmium, in Liver (PMID 27984135)
- Cadmium Chloride affects spermatogenesis, in Epididymis (PMID 27279585)
- Cadmium Chloride affects spermatogenesis, in Seminiferous Tubules (PMID 27279585)
- Cadmium Chloride results in decreased spermatogenesis, in Testis, Seminiferous Tubules (PMID 31650475)
- [Cadmium Chloride results in increased abundance of Cadmium] which results in decreased spermatogenesis, in Testis (PMID 32199951, 35870590)
- [Cadmium Chloride results in increased abundance of Cadmium] which results in decreased spermatogenesis, in Epididymis (PMID 34791780)
- caffeic acid phenethyl ester inhibits the reaction [[Cadmium Chloride results in increased abundance of Cadmium] which results in decreased spermatogenesis], in Epididymis (PMID 34791780)
- Curcumin inhibits the reaction [Cadmium Chloride results in decreased spermatogenesis], in Testis, Seminiferous Tubules (PMID 31650475)
- Resveratrol inhibits the reaction [Cadmium Chloride affects spermatogenesis], in Epididymis (PMID 27279585)
- Resveratrol inhibits the reaction [Cadmium Chloride affects spermatogenesis], in Seminiferous Tubules (PMID 27279585)
- Ascorbic Acid inhibits the reaction [Cadmium Chloride results in decreased sperm motility], in Spermatozoa (PMID 29158198)
- Cadmium Chloride results in decreased sperm motility, in Spermatozoa (PMID 29158198)
- Cadmium Chloride results in decreased sperm motility, in Epididymis (PMID 27279585)
- Cadmium Chloride results in decreased sperm motility, in Testis, Spermatozoa (PMID 31650475)
- [Cadmium Chloride results in increased abundance of Cadmium] which results in decreased sperm motility, in Epididymis (PMID 34791780)
- [Cadmium Chloride results in increased abundance of Cadmium] which results in decreased sperm motility, in Testis (PMID 35870590)
- caffeic acid phenethyl ester inhibits the reaction [[Cadmium Chloride results in increased abundance of Cadmium] which results in decreased sperm motility], in Epididymis (PMID 34791780)
- Curcumin inhibits the reaction [Cadmium Chloride results in decreased sperm motility], in Testis, Spermatozoa (PMID 31650475)
- Edetic Acid inhibits the reaction [Cadmium Chloride results in decreased sperm motility], in Spermatozoa (PMID 29158198)
- Resveratrol inhibits the reaction [Cadmium Chloride results in decreased sperm motility], in Epididymis (PMID 27279585)
- [Cadmium Chloride results in increased abundance of Cadmium] which results in decreased succinate dehydrogenase (ubiquinone) activity, in Insulin-Secreting Cells, Cells, Cultured, Mitochondria (PMID 33038468)
- [sodium tetrasulfide co-treated with Cadmium Chloride] results in increased sulfur compound biosynthetic process, in Hepatocytes, Cells, Cultured (PMID 29116755)
- [[sodium tetrasulfide co-treated with Cadmium Chloride] results in increased sulfur compound biosynthetic process] which results in increased chemical synthesis of cadmium sulfide, in Hepatocytes, Cells, Cultured (PMID 29116755)
- [[sodium tetrasulfide co-treated with Cadmium Chloride] results in increased sulfur compound biosynthetic process] which results in increased chemical synthesis of Thiosulfates, in Hepatocytes, Cells, Cultured (PMID 29116755)
- Ascorbic Acid inhibits the reaction [Cadmium Chloride results in increased superoxide anion generation], in Brain (PMID 18548748)
- [Cadmium Chloride results in increased abundance of Cadmium] which affects superoxide anion generation, in Liver (PMID 34952138)
- [Cadmium Chloride results in increased abundance of Cadmium] which affects superoxide anion generation, in Liver, Cell Line (PMID 34952138)
- [[Cadmium Chloride results in increased abundance of Cadmium] which affects superoxide anion generation] which results in increased abundance of Superoxides, in Liver (PMID 34952138)
- [[Cadmium Chloride results in increased abundance of Cadmium] which affects superoxide anion generation] which results in increased abundance of Superoxides, in Liver, Cell Line (PMID 34952138)
- Cadmium Chloride results in increased superoxide anion generation, in Aorta, Thoracic (PMID 24662163, 25502771)
- Cadmium Chloride results in increased superoxide anion generation, in Brain (PMID 18548748)
- Curcumin inhibits the reaction [Cadmium Chloride results in increased superoxide anion generation], in Aorta, Thoracic (PMID 24662163)
- Taurine inhibits the reaction [Cadmium Chloride results in increased superoxide anion generation], in Brain (PMID 18548748)
- tetrahydrocurcumin inhibits the reaction [Cadmium Chloride results in increased superoxide anion generation], in Aorta, Thoracic (PMID 25502771)
- Cadmium Chloride results in decreased superoxide dismutase activity, in Testis (PMID 21337715, 22828241, 23395783)
- Cadmium Chloride results in decreased superoxide dismutase activity, in Brain (PMID 18548748)
- [Cadmium Chloride results in increased abundance of Cadmium] which results in decreased superoxide dismutase activity, in Hippocampus (PMID 32735850)
- [Cadmium Chloride results in increased abundance of Cadmium] which results in decreased superoxide dismutase activity, in Liver, Cell Line (PMID 34952138)
- [Cadmium Chloride results in increased abundance of Cadmium] which results in decreased superoxide dismutase activity, in Blood (PMID 31876186)
- [Cadmium Chloride results in increased abundance of Cadmium] which results in increased superoxide dismutase activity, in Lung (PMID 37022104)
- Cadmium Chloride results in increased superoxide dismutase activity, in Brain (PMID 22101474)
- Curcumin inhibits the reaction [[Cadmium Chloride results in increased abundance of Cadmium] which results in decreased superoxide dismutase activity], in Hippocampus (PMID 32735850)
- Curcumin inhibits the reaction [[Cadmium Chloride results in increased abundance of Cadmium] which results in decreased superoxide dismutase activity], in Blood (PMID 31876186)
- gamma-oryzanol inhibits the reaction [Cadmium Chloride results in decreased superoxide dismutase activity], in Testis (PMID 23395783)
- Pioglitazone inhibits the reaction [[Cadmium Chloride results in increased abundance of Cadmium] which results in decreased superoxide dismutase activity], in Hippocampus (PMID 32735850)
- Polystyrenes promotes the reaction [[Cadmium Chloride results in increased abundance of Cadmium] which results in increased superoxide dismutase activity], in Lung (PMID 37022104)
- Quercetin inhibits the reaction [Cadmium Chloride results in decreased superoxide dismutase activity], in Testis (PMID 21337715)
- Taurine inhibits the reaction [Cadmium Chloride results in decreased superoxide dismutase activity], in Brain (PMID 18548748)
- [Cadmium Chloride results in increased abundance of Cadmium] which affects T cell activation, in Lymph Nodes (PMID 39396604)
- [Cadmium Chloride results in increased abundance of Cadmium] which affects T cell activation, in Spleen (PMID 39396604)
- [Cadmium Chloride results in increased abundance of Cadmium] which affects T cell homeostasis, in Lymph Nodes (PMID 39396604)
- [Cadmium Chloride results in increased abundance of Cadmium] which affects T cell homeostasis, in Spleen (PMID 39396604)
- [Cadmium Chloride results in increased abundance of Cadmium] which results in decreased T cell lineage commitment, in Hematopoietic Stem Cells, T-Lymphocytes (PMID 29939372)
- [Cadmium Chloride results in increased abundance of Cadmium] which affects testosterone biosynthetic process, in Serum (PMID 28119612, 35870590)
- [[Cadmium Chloride results in increased abundance of Cadmium] which affects testosterone biosynthetic process] which results in decreased abundance of Testosterone, in Serum (PMID 28119612, 35870590)
- Polydeoxyribonucleotides inhibits the reaction [[[Cadmium Chloride results in increased abundance of Cadmium] which affects testosterone biosynthetic process] which results in decreased abundance of Testosterone], in Serum (PMID 28119612)
- [Cadmium Chloride results in increased abundance of Cadmium] which results in decreased testosterone secretion, in Serum (PMID 32199951)
- [Cadmium Chloride results in increased abundance of Cadmium] which results in decreased testosterone secretion, in Leydig Cells, Cell Line (PMID 32199951)
- Cadmium Chloride results in increased testosterone secretion, in Serum (PMID 31014900)
- cyanidin-3-O-beta-glucopyranoside inhibits the reaction [Cadmium Chloride results in increased testosterone secretion], in Serum (PMID 31014900)
- pifithrin inhibits the reaction [[Cadmium Chloride results in increased abundance of Cadmium] which results in decreased testosterone secretion], in Leydig Cells, Cell Line (PMID 32199951)
- pyrazolanthrone inhibits the reaction [[Cadmium Chloride results in increased abundance of Cadmium] which results in decreased testosterone secretion], in Leydig Cells, Cell Line (PMID 32199951)
- VDAC2 protein inhibits the reaction [[Cadmium Chloride results in increased abundance of Cadmium] which results in decreased testosterone secretion], in Leydig Cells, Cell Line (PMID 32199951)
- Cadmium Chloride affects transport, in Duodenum (PMID 23503628)
- Cadmium Chloride affects transport, in Ileum (PMID 23503628)
- Cadmium Chloride affects transport, in Colon (PMID 23503628)
- Cadmium Chloride results in decreased tricarboxylic acid cycle, in Kidney Tubules, Proximal (PMID 26235813)
- Cadmium Chloride results in increased triglyceride biosynthetic process, in Serum (PMID 26352046)
- Cadmium Chloride results in increased triglyceride biosynthetic process, in Plasma (PMID 27634282)
- Cadmium Chloride affects triglyceride homeostasis, in Blood, Serum (PMID 37482320)
- [Cadmium Chloride results in increased abundance of Cadmium] which affects triglyceride homeostasis, in Blood (PMID 33259630)
- Cadmium Chloride affects triglyceride metabolic process, in Liver (PMID 35183672)
- [Cadmium Chloride affects triglyceride metabolic process] which results in increased abundance of Triglycerides, in Liver (PMID 35183672)
- [Cadmium Chloride results in increased abundance of Cadmium] promotes the reaction [[Dietary Fats affects triglyceride metabolic process] which results in increased abundance of Triglycerides], in Plasma (PMID 34516972)
- [Cadmium Chloride results in increased abundance of Cadmium] which affects triglyceride metabolic process, in Plasma (PMID 32935165)
- [[Cadmium Chloride results in increased abundance of Cadmium] which affects triglyceride metabolic process] which results in increased abundance of Cadmium, in Plasma (PMID 32935165)
- Cadmium Chloride results in increased triglyceride metabolic process, in Placenta (PMID 31152847)
- [Cadmium Chloride results in increased triglyceride metabolic process] which results in decreased abundance of Triglycerides, in Placenta (PMID 31152847)
- PPP2R1A protein affects the reaction [[Cadmium Chloride affects triglyceride metabolic process] which results in increased abundance of Triglycerides], in Liver (PMID 35183672)
- [Cadmium Chloride results in increased abundance of Cadmium] which results in decreased ubiquinol-cytochrome-c reductase activity, in Insulin-Secreting Cells, Cells, Cultured, Mitochondria (PMID 33038468)
- [Cadmium Chloride results in increased abundance of Cadmium] which results in increased vacuole organization, in Hepatocytes (PMID 34952138)
- [Cadmium Chloride results in increased abundance of Cadmium] which affects visual learning (PMID 36336035)
- Cadmium Chloride results in decreased wound healing involved in inflammatory response, in Skin (PMID 28666365)
